Reaction: beta-D-ribofuranose (MNXM3548) + N(6)-dimethylallyladenine (MNXM727256) = N(6)-(Delta(2)-isopentenyl)adenosine (MNXM3661) + H2O (WATER)
Mass and charge balanced.
Compounds:
- beta-D-ribofuranose (MNXM3548; chebi:47002), C5H10O5, charge 0, SMILES OC[C@H]1O[C@@H](O)[C@H](O)[C@@H]1O
- N(6)-dimethylallyladenine (MNXM727256; chebi:17660), C10H13N5, charge 0, SMILES CC(C)=CCNC1=C2N=CNC2=NC=N1
- N(6)-(Delta(2)-isopentenyl)adenosine (MNXM3661; chebi:62881), C15H21N5O4, charge 0, SMILES CC(C)=CCNC1=NC=NC2=C1N=CN2[C@@H]1O[C@H](CO)[C@@H](O)[C@H]1O
- H2O (WATER; mnx:WATER), H2O, charge 0, SMILES [H]O[H]

The same reaction in each source database:
- ModelSEED: H2O + Isopentenyl adenosine = N6-Dimethylallyladenine + beta-D-Ribofuranose

Names: R08072

Source identifiers: ModelSEED rxn15717
MetaNetX MNXR173547
